1-deoxy-D-xylulose-5-phosphate synthase (dxs, b0420, UniProt P77488); also called 1-deoxyxylulose-5-phosphate synthase, DXP synthase, DXPS

Organism: Escherichia coli K-12 MG1655
EC: 2.2.1.7
General function: Involved in 1-deoxy-D-xylulose-5-phosphate synthase activity
Specific function: Catalyzes the acyloin condensation reaction between C atoms 2 and 3 of pyruvate and glyceraldehyde 3-phosphate to yield 1-deoxy-D-xylulose-5-phosphate (DXP)

Pathways:
Secondary metabolites: isoprenoid biosynthesis (nonmevalonate pathway) (PW000975); Secondary metabolites: methylerythritol phosphate and polyisoprenoid biosynthesis (PW000958); Thiazole Biosynthesis I (PW002041); Vitamin B6 1430936196 (PW000891)

Reactions:
D-Glyceraldehyde 3-phosphate + Pyruvic acid + Hydrogen ion => 1-Deoxy-D-xylulose 5-phosphate + Carbon dioxide
D-Glyceraldehyde 3-phosphate + Hydrogen ion => Carbon dioxide + 1-Deoxy-D-xylulose 5-phosphate

Metabolites:
1-Deoxy-D-xylulose 5-phosphate; Carbon dioxide; D-Glyceraldehyde 3-phosphate; Hydrogen ion; Pyruvic acid

Gene Ontology:
Function: 1-deoxy-D-xylulose-5-phosphate synthase activity; catalytic activity; oxidoreductase activity; oxidoreductase activity, acting on the aldehyde or oxo group of donors; oxidoreductase activity, acting on the aldehyde or oxo group of donors, disulfide as acceptor; transferase activity; transferase activity, transferring aldehyde or ketonic groups
Process: cellular lipid metabolic process; isoprenoid metabolic process; lipid metabolic process; metabolic process; primary metabolic process; terpenoid biosynthetic process; terpenoid metabolic process

References:
PMID 9278503, PMID 16738553, PMID 10648511, PMID 9482846, PMID 9371765